microRNA: mmu-miR-764-5p
Species: Mus musculus
Database: miRTarBase
Content: experimentally tested microRNA to target interactions; genes are those of the organism named

Weak evidence from HITS-CLIP, PMID 19536157 (1):
Magee2

Weak evidence from HITS-CLIP, PMID 21258322 (3):
- Mmab (methylmalonic aciduria (cobalamin deficiency) cblB type homolog (human))
- Rpl7l1 (ribosomal protein L7-like 1)
- Sema3e (sema domain, immunoglobulin domain (Ig), short basic domain, secreted, (semaphorin) 3E)

Weak evidence from HITS-CLIP, PMID 23142080 (2):
Fam168b 1700001K19Rik

Weak evidence from HITS-CLIP, PMID 23597149 (4):
Elovl6, Klc1, Slc8a1, Tnfrsf13c

Weak evidence from HITS-CLIP, PMID 25083871 (1):
Slc4a4
